A KEGG ortholog group

## Reactions catalysed
  (+)-exo-5-Hydroxycamphor + NAD+ <=> (+)-Bornane-2,5-dione + NADH + H+ (R10021)
  (-)-3-exo-Hydroxycamphor + NAD+ <=> (-)-Bornane-2,5-dione + NADH + H+ (R13093)

## Pathways
  Pinene, camphor and geraniol degradation (map00907)
  Microbial metabolism in diverse environments (map01120)

## Functional classification
  Enzymes > 1. Oxidoreductases > 1.1  Acting on the CH-OH group of donors > 1.1.1  With NAD+ or NADP+ as acceptor > 1.1.1.327  this ortholog

This ortholog is 5-exo-hydroxycamphor dehydrogenase.
KEGG ortholog K19649
Symbol: camD
EC: 1.1.1.327

## Cross-references
  GO: 0018452

## References
  Aramaki H et al. Complete nucleotide sequence of the 5-exo-hydroxycamphor dehydrogenase gene on the CAM plasmid of Pseudomonas putida (ATCC 17453). Biochim Biophys Acta 1174:91-4 (1993) PMID:8334169
